# suppressor of cytokine signaling 4
KEGG ortholog K04697
Symbol: SOCS4

[Pathways]
JAK-STAT signaling pathway (map04630)
Insulin signaling pathway (map04910)
Prolactin signaling pathway (map04917)
Type II diabetes mellitus (map04930)

[Functional classification]
KEGG Orthology (KO) > Brite Hierarchies > Protein families: genetic information processing > Ubiquitin system
Ubiquitin system > Ubiquitin ligases (E3) > Multi subunit type E3 > Cul5 complex > Target recognizing subunit

[Genes in model organisms]
Homo sapiens (human): SOCS4
Mus musculus (house mouse): Socs4
Rattus norvegicus (rat): Socs4
Danio rerio (zebrafish): socs4

[References]
Kile BT et al. The SOCS box: a tale of destruction and degradation. Trends Biochem Sci 27:235-41 (2002) doi:10.1016/S0968-0004(02)02085-6
Kario E et al. Suppressors of cytokine signaling 4 and 5 regulate epidermal growth factor receptor signaling. J Biol Chem 280:7038-48 (2005) doi:10.1074/jbc.M408575200
